Reaction: D-alanine + glycylglycine = D-Ala-Gly-Gly + H2O
Mass and charge balanced.
Compounds:
- D-alanine (MNXM1105731; chebi:57416), C3H7NO2, charge 0, SMILES C[C@@H]([NH3+])C(=O)[O-]
- glycylglycine (MNXM727715; chebi:356445), C4H8N2O3, charge 0, SMILES [NH3+]CC(=O)NCC(=O)[O-]
- D-Ala-Gly-Gly (MNXM155017; chebi:73837), C7H13N3O4, charge 0, SMILES C[C@@H](N)C(=O)NCC(=O)NCC(=O)O
- H2O (WATER; mnx:WATER), H2O, charge 0, SMILES [H]O[H]

The same reaction in each source database:
- SABIO-RK: H2O + D-Alanylglycylglycine = D-Alanine + Glycylglycine

Names: D-stereospecific aminopeptidase
EC numbers: 3.4.11.19 (D-stereospecific aminopeptidase)
Source identifiers: SABIO-RK 11810
MetaNetX MNXR130811
